Ccl2: innate immunity interactions
Curated in InnateDB. Organism: Mus musculus.

Bcl6 interacts with Ccl2 (physical association). chromatin immunoprecipitation assay, macrophage, bone marrow, PMID 21106671
CCBP2 interacts with Ccl2 (physical association; Ccl2 dna). competition binding, ovary cell line, PMID 9405404
Ccl2 interacts with Ccbp2 (physical association; Ccl2 dna). competition binding, ovary cell line, PMID 9139699
Ccl2 interacts with Ccr2 (physical association). competition binding, kidney cell line, PMID 8662823
Ccl2 interacts with Darc (physical association). competition binding, PMID 17416748
Ccrl2 interacts with Ccl2 (physical association; Ccl2 dna). competition binding, kidney cell line, PMID 12885941
Complex of 3 interactors (physical association; Ccl2 dna). chromatin immunoprecipitation assay, PMID 20685965
Complex of 3 interactors (physical association; Ccl2 dna). chromatin immunoprecipitation assays, macrophage, PMID 19299558
Complex of 3 interactors (physical association; Ccl2 dna). electrophoretic mobility supershift assay, mesangial cell, renal glomerulus, PMID 17507908; chromatin immunoprecipitation assays, mesangial cell, renal glomerulus, PMID 17507908; electrophoretic mobility supershift assay, fibroblast, embryonic fibroblast cell line, PMID 7799939; chromatin immunoprecipitation assays, fibroblast, embryonic fibroblast cell line, PMID 12682245; unspecified method, PMID 9916692; chromatin immunoprecipitation assay, astrocyte, spinal cord, PMID 20404154; chromatin immunoprecipitation assay, PMID 20685965; chromatin immunoprecipitation assay, enterocyte, small intestine, PMID 21825016
Coro2a interacts with Ccl2 (transcriptional regulation). chromatin immunoprecipitation assay, macrophage, bone marrow, PMID 21331046
Etv6 interacts with Ccl2 (physical association; Ccl2 dna). chromatin immunoprecipitation assays, macrophage, liver, PMID 19299558
Jun interacts with Ccl2 (physical association; Ccl2 dna). chromatin immunoprecipitation assays, macrophage, PMID 19299558
Ncor1 interacts with Ccl2 (physical association; Ccl2 dna). chromatin immunoprecipitation assays, macrophage, PMID 19299558
Ncor2 interacts with Ccl2 (physical association; Ccl2 dna). chromatin immunoprecipitation assays, macrophage, PMID 19299558
Nfkb1 interacts with Ccl2 (physical association; Ccl2 dna). chromatin immunoprecipitation assays, mesangial cell, renal glomerulus, PMID 17507908; electrophoretic mobility supershift assay, fibroblast, embryonic fibroblast cell line, PMID 7799939
Setdb2 interacts with Ccl2 (physical association; Ccl2 dna). chromatin immunoprecipitation assay, macrophage, bone marrow-derived macrophage, PMID 26709698
Sp1 interacts with Ccl2 (physical association; Ccl2 dna). chromatin immunoprecipitation assays, fibroblast, embryonic fibroblast cell line, PMID 12682245